alkanesulfonate monooxygenase, FMNH2-dependent (Alkanesulfonate monooxygenase, ssuD, UniProt P80645)

Organism: Escherichia coli K-12
EC: 1.14.14.5
Copies in the complex: 4

Reactions catalysed:
alkylsulfonate + FMNH2 + Oxygen => Betaine aldehyde + Sulfite + Flavin Mononucleotide + Water + 2 Hydrogen Ion
1-butanesulfonate + Oxygen + FMNH2 => Hydrogen Ion + Water + Sulfite + Flavin Mononucleotide + Betaine aldehyde
Oxygen + FMNH2 + 3-(N-morpholino)propanesulfonate => Sulfite + Water + Hydrogen Ion + Flavin Mononucleotide + Betaine aldehyde
 ethanesulfonate + Oxygen + FMNH2 => Hydrogen Ion + Water + Flavin Mononucleotide + Sulfite + Betaine aldehyde
 isethionate + Oxygen + FMNH2 => Betaine aldehyde + Flavin Mononucleotide + Hydrogen Ion + Water + Sulfite
Oxygen + methanesulfonate + FMNH2 => Hydrogen Ion + Water + Flavin Mononucleotide + Sulfite + Betaine aldehyde

Function:
Involved in alkanesulfonate monooxygenase activity. Involved in desulfonation of aliphatic sulfonates. Catalyzes the conversion of pentanesulfonic acid to sulfite and pentaldehyde and is able to desulfonate a wide range of sulfonated substrates including C-2 to C-10 unsubstituted linear alkanesulfonates, substituted ethanesulfonic acids and sulfonated buffers.